Automatic matches of the figure's words to Homo sapiens gene names (unchecked): TGFB3, TGFB1, SOX9, TGFB2, IL10

Caption: TGF-β secreted by TAMs activated the C-Jun and SMAD3 pathway in lung cancer cells, which increased SOX9 expression and promoted EMT in lung cancer cells. EMT promotes proliferation and metastasis in lung cancer cells.
Paper: Tumor-associated macrophages promote tumor metastasis via the TGF-β/SOX9 axis in non-small cell lung cancer. Shuai Zhang, et al. Oncotarget. 2017 Nov 21;8(59):99801-99815. PMC5725132, Figure 11
Pathway figure: Tumor-associated macrophages promote tumor metastasis via the TGFB/SOX9 axis in non-small cell lung cancer
